One subsystem of Human-GEM, a genome-scale metabolic model of Homo sapiens: 4012 reactions and 533 genes (part 2 of 22).

reaction | equation | compartment | EC | gene rule | PMID
transport of glutathionyl-leukotriene C4 (cytosol to extracellular) and reverse triiodthyronine (extracellular to cytosol) | glutathionyl-leukotriene C4 [cytosol] + HCO3- [cytosol] + reverse triiodthyronine [extracellular] <=> glutathionyl-leukotriene C4 [extracellular] + HCO3- [extracellular] + reverse triiodthyronine [cytosol] | several | - | SLCO1A2 and SLCO1B3 | 14579113, 11076396
transport of glutathionyl-leukotriene C4 (cytosol to extracellular) and prostaglandin E2 (extracellular to cytosol) | glutathionyl-leukotriene C4 [cytosol] + HCO3- [cytosol] + prostaglandin E2 [extracellular] <=> glutathionyl-leukotriene C4 [extracellular] + HCO3- [extracellular] + prostaglandin E2 [cytosol] | several | - | SLCO1A2 and SLCO1B3 | 14579113, 11076396
transport of arachidonate (extracellular to cytosol) and glutathionyl-leukotriene C4 (cytosol to extracellular) | arachidonate [extracellular] + glutathionyl-leukotriene C4 [cytosol] + HCO3- [cytosol] <=> arachidonate [cytosol] + glutathionyl-leukotriene C4 [extracellular] + HCO3- [extracellular] | several | - | SLCO1B1 | 14579113, 11076396
transport of arachidonate (cytosol to extracellular) | arachidonate [cytosol] + ATP [cytosol] + H2O [cytosol] => ADP [cytosol] + arachidonate [extracellular] + H+ [cytosol] + Pi [cytosol] | several | - | ABCA1 | 16858612
NEFA blood pool out formation | 0.0001 (10Z)-heptadecenoic acid + 0.0023 (11Z,14Z)-eicosadienoic acid + 0.0003 (11Z,14Z,17Z)-eicosatrienoic acid + 0.0002 (13Z)-eicosenoic acid + 0.003 (13Z)-octadecenoic acid + 0.0001 (13Z,16Z)-docosadienoic acid + 0.0001 (4Z,7Z,10Z,13Z,16Z)-DPA + 0.0001 (6Z,9Z)-octadecadienoic acid + 0.0001 (6Z,9Z,12Z,15Z,18Z)-TPA + 0.0001 (6Z,9Z,12Z,15Z,18Z,21Z)-THA + 0.0001 (7Z)-octadecenoic acid + 0.0004 (7Z)-tetradecenoic acid + 0.0023 (9E)-tetradecenoic acid + 0.0001 (9Z,12Z,15Z,18Z)-TTA + 0.0001 (9Z,12Z,15Z,18Z,21Z)-TPA + 0.0001 10,13,16,19-docosatetraenoic acid + 0.0001 (10Z,13Z,16Z)-docosatrienoic acid + 0.0001 12,15,18,21-tetracosatetraenoic acid + 0.0001 13,16,19-docosatrienoic acid + 0.0045 7-palmitoleic acid + 0.0002 8,11-eicosadienoic acid + 0.001 9-eicosenoic acid + 0.0037 9-heptadecylenic acid + 0.0008 adrenic acid + 0.0051 arachidonate + 0.0002 behenic acid + 0.0001 cerotic acid + 0.0001 cis-cetoleic acid + 0.0002 cis-erucic acid + 0.0046 cis-gondoic acid + 0.0204 cis-vaccenic acid + 0.0012 DHA + 0.0021 dihomo-gamma-linolenate + 0.0009 DPA + 0.0009 eicosanoate + 0.0001 elaidate + 0.0009 EPA + 0.0005 gamma-linolenate + 0.0001 heneicosanoic acid + 0.0061 lauric acid + 0.0001 lignocerate + 0.1573 linoleate + 0.0073 linolenate + 0.0001 margaric acid + 0.0001 mead acid + 0.035 myristic acid + 0.0001 nervonic acid + 0.0001 nonadecylic acid + 0.383 oleate + 0.0004 omega-3-arachidonic acid + 0.2478 palmitate + 0.0395 palmitolate + 0.0039 pentadecylic acid + 0.0001 physeteric acid + 0.0613 stearate + 0.0001 stearidonic acid + 0.0001 tricosanoic acid + 0.0001 tridecylic acid + 0.0001 ximenic acid => NEFA blood pool out | extracellular | - | - | -
transport of arachidonate (extracellular to cytosol) | arachidonate [extracellular] => arachidonate [cytosol] | several | - | SLC27A6 or FABP3 or SLC27A1 or CD36 or SLC27A3 or FABP2 or FABP1 or FABP7 or FABP5 or SLC27A4 or FABP6 or FABP4 or FABP12 or FABP9 | 12883891, 12856180, 11023036, 1554704, 18021224, 4553030, 793184, 8725559, 8781017, 12739169
transport of arachidonate (extracellular to cytosol) and S-glutathionyl-2-4-dinitrobenzene (cytosol to extracellular) | arachidonate [extracellular] + HCO3- [cytosol] + S-glutathionyl-2-4-dinitrobenzene [cytosol] <=> arachidonate [cytosol] + HCO3- [extracellular] + S-glutathionyl-2-4-dinitrobenzene [extracellular] | several | - | SLCO1B1 | 14579113, 11076396
transport of arachidonate (extracellular to cytosol) and S-glutathionyl-ethacrynic acid (cytosol to extracellular) | arachidonate [extracellular] + HCO3- [cytosol] + S-glutathionyl-ethacrynic acid [cytosol] <=> arachidonate [cytosol] + HCO3- [extracellular] + S-glutathionyl-ethacrynic acid [extracellular] | several | - | SLCO1B1 | 14579113, 11076396
transport of arachidonate (extracellular to cytosol) and GSH (cytosol to extracellular) | arachidonate [extracellular] + GSH [cytosol] + HCO3- [cytosol] <=> arachidonate [cytosol] + GSH [extracellular] + HCO3- [extracellular] | several | - | - | 11076394, 11076396, 14579113
transport of arachidonate (cytosol to nucleus) | arachidonate [cytosol] <=> arachidonate [nucleus] | several | - | - | -
Intracellular Transport | arachidonate [cytosol] <=> arachidonate [endoplasmic reticulum] | several | - | - | -
Utilized Transport | arachidonate [cytosol] + L-carnitine [endoplasmic reticulum] <=> arachidonate [endoplasmic reticulum] + L-carnitine [cytosol] | several | - | - | 17466261
transport of L-carnitine (cytosol to extracellular) | L-carnitine [cytosol] <=> L-carnitine [extracellular] | several | - | SLC22A4 or SLC22A5 | -
transport of L-carnitine (extracellular to cytosol) | L-carnitine [extracellular] + Na+ [extracellular] => L-carnitine [cytosol] + Na+ [cytosol] | several | - | SLC22A16 or SLC22A15 or SLC22A5 | -
transport of butyryl-CoA (mitochondria to cytosol) and L-carnitine (cytosol to mitochondria) | butyryl-CoA [mitochondria] + L-carnitine [cytosol] <=> butyryl-CoA [cytosol] + L-carnitine [mitochondria] | several | - | OXSM or SLC33A1 or ESCO2 | 14598172, 6361812, 8132483
transport of butyryl-CoA (cytosol to mitochondria) | butyryl-CoA [cytosol] => butyryl-CoA [mitochondria] | several | - | - | -
Transport of Hexadecenoate (N-C16:1) via Carnitine Antiport, Mitochondrial | L-carnitine [mitochondria] + palmitolate [cytosol] <=> L-carnitine [cytosol] + palmitolate [mitochondria] | several | - | - | 22041191
transport of L-carnitine (cytosol to mitochondria) | L-carnitine [cytosol] => L-carnitine [mitochondria] | several | - | SLC25A20 | 10460205, 1296165, 16288981, 17466261, 2199597, 6219439, 6361812, 8353366
transport of L-carnitine (cytosol to peroxisome) | L-carnitine [cytosol] <=> L-carnitine [peroxisome] | several | - | SLC22A5 | 10460205, 1296165, 16288981, 17466261, 2199597, 6219439, 6361812, 8353366
Facilitated Diffusion | L-carnitine [cytosol] + L-palmitoylcarnitine [peroxisome] <=> L-carnitine [peroxisome] + L-palmitoylcarnitine [cytosol] | several | - | - | 14598172, 1735445, 18406340, 1988962, 2351134, 2355017, 6361812, 7892212, 8132483
Esterification of Butyrylcoa to Butyrylcarnitine for Transport | butyryl-CoA + L-carnitine <=> CoA + O-butanoylcarnitine | peroxisome | 2.3.1.7 | CROT | 11356164, 15492013
Transport of Bytyrylcarnitine from Peroxisomes | O-butanoylcarnitine [peroxisome] <=> O-butanoylcarnitine [cytosol] | several | - | SLC25A20 | 11257506
Transport of Bytyrylcarnitine into Mitochondrial Matrix | O-butanoylcarnitine [cytosol] <=> O-butanoylcarnitine [mitochondria] | several | - | SLC25A20 | 11257506
Transport of Butyryl Carnitine | O-butanoylcarnitine [extracellular] <=> O-butanoylcarnitine [cytosol] | several | - | - | 19720082
Esterification of Of Hexanoylcoa for Transport into Cytosol | hexanoyl-CoA + L-carnitine <=> CoA + Hexanoyl Carnitine | peroxisome | 2.3.1.137 | CROT | 15492013
Transport of Hexanoylcarnitine into Cytosol | Hexanoyl Carnitine [peroxisome] <=> Hexanoyl Carnitine [cytosol] | several | - | SLC25A20 | 11257506
Transport of Hexanoyl Carnitine | Hexanoyl Carnitine [extracellular] <=> Hexanoyl Carnitine [cytosol] | several | - | - | 19720082
Transport of L-Palmitoylcarnitine | L-palmitoylcarnitine [cytosol] + Na+ [cytosol] => L-palmitoylcarnitine [extracellular] + Na+ [extracellular] | several | - | SLC22A5 | -
Transport of L-Palmitoylcarnitine | L-palmitoylcarnitine [extracellular] <=> L-palmitoylcarnitine [cytosol] | several | - | - | -
transport of L-carnitine (cytosol to endoplasmic reticulum) | L-carnitine [cytosol] <=> L-carnitine [endoplasmic reticulum] | several | - | SLC22A5 | 10460205, 1296165, 16288981, 17466261, 2199597, 6219439, 6361812, 8353366
Utilized Transport | L-carnitine [endoplasmic reticulum] + palmitate [cytosol] <=> L-carnitine [cytosol] + palmitate [endoplasmic reticulum] | several | - | - | 17466261
L-Carnitine Outward Transport (H+ Antiport) | H+ [extracellular] + L-carnitine [cytosol] => H+ [cytosol] + L-carnitine [extracellular] | several | - | SLC22A4 | 12883891
Carnitine Transport by Atb0 | chloride [extracellular] + L-carnitine [extracellular] + 2 Na+ [extracellular] => chloride [cytosol] + L-carnitine [cytosol] + 2 Na+ [cytosol] | several | - | SLC6A14 | -
transport of chloride (cytosol to extracellular) | chloride [cytosol] + K+ [cytosol] => chloride [extracellular] + K+ [extracellular] | several | - | SLC12A7 or SLC12A4 or SLC12A5 or SLC12A6 | 12739168, 8663127
transport of chloride, K+ and Na+ (extracellular to cytosol) | 2 chloride [extracellular] + K+ [extracellular] + Na+ [extracellular] => 2 chloride [cytosol] + K+ [cytosol] + Na+ [cytosol] | several | - | SLC12A2 or SLC12A1 | 12739168, 8640224
Bicarbonate Transport (HCl/ (Hcl/NaHCO3 Antiport) | chloride [cytosol] + H+ [cytosol] + HCO3- [extracellular] + Na+ [extracellular] <=> chloride [extracellular] + H+ [extracellular] + HCO3- [cytosol] + Na+ [cytosol] | several | - | SLC4A8 or SLC4A10 | 14722772
transport of chloride and taurine (extracellular to cytosol) | chloride [extracellular] + 2 Na+ [extracellular] + taurine [extracellular] => chloride [cytosol] + 2 Na+ [cytosol] + taurine [cytosol] | several | - | SLC6A6 | 12719981
Transport of 3-Ureidopropionate | 3-ureidopropionate [extracellular] + chloride [extracellular] + 2 Na+ [extracellular] <=> 3-ureidopropionate [cytosol] + chloride [cytosol] + 2 Na+ [cytosol] | several | - | - | -
Transport of 3-Ureidopropionate | 3-ureidopropionate [extracellular] + H+ [extracellular] <=> 3-ureidopropionate [cytosol] + H+ [cytosol] | several | - | - | -
Transport of 3-Ureidopropionate | 3-ureidopropionate [extracellular] <=> 3-ureidopropionate [cytosol] | several | - | - | -
Betaine Transport by Bgt | betaine [extracellular] + 2 chloride [extracellular] + 3 Na+ [extracellular] <=> betaine [cytosol] + 2 chloride [cytosol] + 3 Na+ [cytosol] | several | - | SLC6A12 | -
transport of betaine (cytosol to mitochondria) | betaine [cytosol] <=> betaine [mitochondria] | several | - | - | -
GABA Transport by Bgt | 4-aminobutyrate [extracellular] + 2 chloride [extracellular] + 3 Na+ [extracellular] <=> 4-aminobutyrate [cytosol] + 2 chloride [cytosol] + 3 Na+ [cytosol] | several | - | SLC6A12 | -
transport of 4-aminobutyrate (cytosol to mitochondria) | 4-aminobutyrate [cytosol] <=> 4-aminobutyrate [mitochondria] | several | - | - | -
transport of 4-aminobutyrate (cytosol to lysosome) | 4-aminobutyrate [cytosol] + H+ [cytosol] <=> 4-aminobutyrate [lysosome] + H+ [lysosome] | several | - | SLC36A1 | -
transport of 4-aminobutyrate (cytosol to extracellular) | 3 4-aminobutyrate [cytosol] + ATP [cytosol] + H2O [cytosol] => 3 4-aminobutyrate [extracellular] + ADP [cytosol] + H+ [cytosol] + Pi [cytosol] | several | - | SLC32A1 | -
transport of 4-aminobutyrate (extracellular to cytosol) | 4-aminobutyrate [extracellular] + H+ [extracellular] => 4-aminobutyrate [cytosol] + H+ [cytosol] | several | - | SLC36A1 | -
transport of 4-aminobutyrate (cytosol to nucleus) | 4-aminobutyrate [cytosol] <=> 4-aminobutyrate [nucleus] | several | - | - | -
transport of 4-aminobutyrate and chloride (extracellular to cytosol) | 4-aminobutyrate [extracellular] + chloride [extracellular] + 2 Na+ [extracellular] => 4-aminobutyrate [cytosol] + chloride [cytosol] + 2 Na+ [cytosol] | several | - | SLC6A13 or SLC6A11 or SLC6A1 | -
Malonate Transport, Antiport with Chloride | chloride [extracellular] + malonate [cytosol] <=> chloride [cytosol] + malonate [extracellular] | several | - | - | 3627105
Transport of L-Cysteate, Taurine Transport System | chloride [extracellular] + L-cysteate [extracellular] + 2 Na+ [extracellular] <=> chloride [cytosol] + L-cysteate [cytosol] + 2 Na+ [cytosol] | several | - | - | 4716833
2-Methylbutyrylglycine Transport, Extracellular | 2-methylbutyrylglycine [cytosol] + chloride [cytosol] + 3 Na+ [cytosol] <=> 2-methylbutyrylglycine [extracellular] + chloride [extracellular] + 3 Na+ [extracellular] | several | - | SLC6A5 | 16899062, 2345678, 15817498, 12719981
transport of chloride and glycine (extracellular to cytosol) | chloride [extracellular] + glycine [extracellular] + 2 Na+ [extracellular] => chloride [cytosol] + glycine [cytosol] + 2 Na+ [cytosol] | several | - | SLC6A9 or SLC6A14 | 12719981
3-Methyl-Crotonyl-Glycine Transport, Extracellular | 3-methylcrotonoylglycine [cytosol] + chloride [cytosol] + 3 Na+ [cytosol] <=> 3-methylcrotonoylglycine [extracellular] + chloride [extracellular] + 3 Na+ [extracellular] | several | - | SLC6A5 | 20649585, 12719981
transport of chloride and glycine (extracellular to cytosol) | chloride [extracellular] + glycine [extracellular] + 3 Na+ [extracellular] => chloride [cytosol] + glycine [cytosol] + 3 Na+ [cytosol] | several | - | SLC6A5 | -
Isovalerylglycine Transport, Extracellular | chloride [cytosol] + isovalerylglycine [cytosol] + 3 Na+ [cytosol] <=> chloride [extracellular] + isovalerylglycine [extracellular] + 3 Na+ [extracellular] | several | - | - | 20649585, 12719981
transport of chloride (extracellular to cytosol) | chloride [extracellular] => chloride [cytosol] | several | - | SLC26A7 or SLC26A9 | 12811560
Chloride Hydroxide Mitochondrial Transport | chloride [mitochondria] + hydroxide [cytosol] <=> chloride [cytosol] + hydroxide [mitochondria] | several | - | - | -
CLCFTRtm | chloride [cytosol] <=> chloride [mitochondria] | several | - | - | -
transport of chloride and Na+ (extracellular to cytosol) | chloride [extracellular] + Na+ [extracellular] => chloride [cytosol] + Na+ [cytosol] | several | - | SLC12A3 | -
transport of chloride (extracellular to cytosol) and HCO3- (cytosol to extracellular) | chloride [extracellular] + HCO3- [cytosol] => chloride [cytosol] + HCO3- [extracellular] | several | - | SLC4A1 or SLC26A4 or SLC26A3 or SLC4A9 or SLC4A3 or SLC4A2 | -
transport of S-glutathionyl-2-4-dinitrobenzene (cytosol to extracellular) and thyroxine (extracellular to cytosol) | HCO3- [cytosol] + S-glutathionyl-2-4-dinitrobenzene [cytosol] + thyroxine [extracellular] <=> HCO3- [extracellular] + S-glutathionyl-2-4-dinitrobenzene [extracellular] + thyroxine [cytosol] | several | - | SLCO1A2 and SLCO1B3 | 14579113, 11076396
transport of S-glutathionyl-ethacrynic acid (cytosol to extracellular) and thyroxine (extracellular to cytosol) | HCO3- [cytosol] + S-glutathionyl-ethacrynic acid [cytosol] + thyroxine [extracellular] <=> HCO3- [extracellular] + S-glutathionyl-ethacrynic acid [extracellular] + thyroxine [cytosol] | several | - | SLCO1A2 and SLCO1B3 | 14579113, 11076396
transport of S-glutathionyl-2-4-dinitrobenzene (cytosol to extracellular) and triiodothyronine (extracellular to cytosol) | HCO3- [cytosol] + S-glutathionyl-2-4-dinitrobenzene [cytosol] + triiodothyronine [extracellular] <=> HCO3- [extracellular] + S-glutathionyl-2-4-dinitrobenzene [extracellular] + triiodothyronine [cytosol] | several | - | SLCO1A2 and SLCO1B3 | 14579113, 11076396
transport of S-glutathionyl-ethacrynic acid (cytosol to extracellular) and triiodothyronine (extracellular to cytosol) | HCO3- [cytosol] + S-glutathionyl-ethacrynic acid [cytosol] + triiodothyronine [extracellular] <=> HCO3- [extracellular] + S-glutathionyl-ethacrynic acid [extracellular] + triiodothyronine [cytosol] | several | - | SLCO1A2 and SLCO1B3 | 14579113, 11076396
transport of reverse triiodthyronine (extracellular to cytosol) and S-glutathionyl-2-4-dinitrobenzene (cytosol to extracellular) | HCO3- [cytosol] + reverse triiodthyronine [extracellular] + S-glutathionyl-2-4-dinitrobenzene [cytosol] <=> HCO3- [extracellular] + reverse triiodthyronine [cytosol] + S-glutathionyl-2-4-dinitrobenzene [extracellular] | several | - | SLCO1A2 and SLCO1B3 | 14579113, 11076396
transport of reverse triiodthyronine (extracellular to cytosol) and S-glutathionyl-ethacrynic acid (cytosol to extracellular) | HCO3- [cytosol] + reverse triiodthyronine [extracellular] + S-glutathionyl-ethacrynic acid [cytosol] <=> HCO3- [extracellular] + reverse triiodthyronine [cytosol] + S-glutathionyl-ethacrynic acid [extracellular] | several | - | SLCO1A2 and SLCO1B3 | 14579113, 11076396
transport of prostaglandin E2 (extracellular to cytosol) and S-glutathionyl-2-4-dinitrobenzene (cytosol to extracellular) | HCO3- [cytosol] + prostaglandin E2 [extracellular] + S-glutathionyl-2-4-dinitrobenzene [cytosol] <=> HCO3- [extracellular] + prostaglandin E2 [cytosol] + S-glutathionyl-2-4-dinitrobenzene [extracellular] | several | - | SLCO1A2 and SLCO1B3 | 14579113, 11076396
transport of prostaglandin E2 (extracellular to cytosol) and S-glutathionyl-ethacrynic acid (cytosol to extracellular) | HCO3- [cytosol] + prostaglandin E2 [extracellular] + S-glutathionyl-ethacrynic acid [cytosol] <=> HCO3- [extracellular] + prostaglandin E2 [cytosol] + S-glutathionyl-ethacrynic acid [extracellular] | several | - | SLCO1A2 and SLCO1B3 | 14579113, 11076396
transport of glutathionyl-leukotriene C4 (cytosol to extracellular) and leukotriene C4 (extracellular to cytosol) | glutathionyl-leukotriene C4 [cytosol] + HCO3- [cytosol] + leukotriene C4 [extracellular] <=> glutathionyl-leukotriene C4 [extracellular] + HCO3- [extracellular] + leukotriene C4 [cytosol] | several | - | SLCO1B1 | 14579113, 11076396
transport of estrone 3-sulfate (extracellular to cytosol) and glutathionyl-leukotriene C4 (cytosol to extracellular) | estrone 3-sulfate [extracellular] + glutathionyl-leukotriene C4 [cytosol] + HCO3- [cytosol] <=> estrone 3-sulfate [cytosol] + glutathionyl-leukotriene C4 [extracellular] + HCO3- [extracellular] | several | - | SLCO1B1 | 14579113, 11076396
transport of estrone 3-sulfate (extracellular to cytosol) and S-glutathionyl-2-4-dinitrobenzene (cytosol to extracellular) | estrone 3-sulfate [extracellular] + HCO3- [cytosol] + S-glutathionyl-2-4-dinitrobenzene [cytosol] <=> estrone 3-sulfate [cytosol] + HCO3- [extracellular] + S-glutathionyl-2-4-dinitrobenzene [extracellular] | several | - | SLCO1B1 | 14579113, 11076396
transport of estrone 3-sulfate (extracellular to cytosol) and S-glutathionyl-ethacrynic acid (cytosol to extracellular) | estrone 3-sulfate [extracellular] + HCO3- [cytosol] + S-glutathionyl-ethacrynic acid [cytosol] <=> estrone 3-sulfate [cytosol] + HCO3- [extracellular] + S-glutathionyl-ethacrynic acid [extracellular] | several | - | SLCO1B1 | 14579113, 11076396
transport of estrone 3-sulfate (cytosol to endoplasmic reticulum) | estrone 3-sulfate [cytosol] <=> estrone 3-sulfate [endoplasmic reticulum] | several | - | - | -
Estrone-Sulphate Transport by ABCa11 | ATP [cytosol] + estrone 3-sulfate [cytosol] + H2O [cytosol] => ADP [cytosol] + estrone 3-sulfate [extracellular] + H+ [cytosol] + Pi [cytosol] | several | - | ABCC11 | -
transport of estrone 3-sulfate (extracellular to cytosol) | estrone 3-sulfate [extracellular] + HCO3- [cytosol] => estrone 3-sulfate [cytosol] + HCO3- [extracellular] | several | - | SLCO1A2 or SLCO4A1 or SLCO1B3 or SLCO1B1 or SLCO2B1 or SLCO1C1 or SLCO3A1 | -
transport of leukotriene C4 (extracellular to cytosol) and S-glutathionyl-2-4-dinitrobenzene (cytosol to extracellular) | HCO3- [cytosol] + leukotriene C4 [extracellular] + S-glutathionyl-2-4-dinitrobenzene [cytosol] <=> HCO3- [extracellular] + leukotriene C4 [cytosol] + S-glutathionyl-2-4-dinitrobenzene [extracellular] | several | - | SLCO1B1 | 14579113, 11076396
transport of leukotriene C4 (extracellular to cytosol) and S-glutathionyl-ethacrynic acid (cytosol to extracellular) | HCO3- [cytosol] + leukotriene C4 [extracellular] + S-glutathionyl-ethacrynic acid [cytosol] <=> HCO3- [extracellular] + leukotriene C4 [cytosol] + S-glutathionyl-ethacrynic acid [extracellular] | several | - | SLCO1B1 | 14579113, 11076396
transport of dehydroepiandrosterone sulfate (extracellular to cytosol) and glutathionyl-leukotriene C4 (cytosol to extracellular) | dehydroepiandrosterone sulfate [extracellular] + glutathionyl-leukotriene C4 [cytosol] + HCO3- [cytosol] <=> dehydroepiandrosterone sulfate [cytosol] + glutathionyl-leukotriene C4 [extracellular] + HCO3- [extracellular] | several | - | SLCO1B1 | 14579113, 11076396
transport of dehydroepiandrosterone sulfate (extracellular to cytosol) and S-glutathionyl-2-4-dinitrobenzene (cytosol to extracellular) | dehydroepiandrosterone sulfate [extracellular] + HCO3- [cytosol] + S-glutathionyl-2-4-dinitrobenzene [cytosol] <=> dehydroepiandrosterone sulfate [cytosol] + HCO3- [extracellular] + S-glutathionyl-2-4-dinitrobenzene [extracellular] | several | - | SLCO1B1 | 14579113, 11076396
transport of dehydroepiandrosterone sulfate (extracellular to cytosol) and S-glutathionyl-ethacrynic acid (cytosol to extracellular) | dehydroepiandrosterone sulfate [extracellular] + HCO3- [cytosol] + S-glutathionyl-ethacrynic acid [cytosol] <=> dehydroepiandrosterone sulfate [cytosol] + HCO3- [extracellular] + S-glutathionyl-ethacrynic acid [extracellular] | several | - | SLCO1B1 | 14579113, 11076396
transport of dehydroepiandrosterone sulfate (cytosol to endoplasmic reticulum) | dehydroepiandrosterone sulfate [cytosol] <=> dehydroepiandrosterone sulfate [endoplasmic reticulum] | several | - | - | -
Dhea Transport by ABCa11 | ATP [cytosol] + dehydroepiandrosterone sulfate [cytosol] + H2O [cytosol] => ADP [cytosol] + dehydroepiandrosterone sulfate [extracellular] + H+ [cytosol] + Pi [cytosol] | several | - | ABCC11 | -
transport of dehydroepiandrosterone sulfate (extracellular to cytosol) | dehydroepiandrosterone sulfate [extracellular] => dehydroepiandrosterone sulfate [cytosol] | several | - | ABCC11 or SLCO2B1 | 12883891, 12856180, 11023036, 1554704, 18021224, 4553030, 793184, 8725559, 8781017, 12739169
transport of dehydroepiandrosterone sulfate (extracellular to cytosol) | dehydroepiandrosterone sulfate [extracellular] + HCO3- [cytosol] => dehydroepiandrosterone sulfate [cytosol] + HCO3- [extracellular] | several | - | SLCO1A2 or SLCO1B3 or SLCO1B1 or SLCO2B1 | -
transport of glutathionyl-leukotriene C4 (cytosol to extracellular) and LTD4 (extracellular to cytosol) | glutathionyl-leukotriene C4 [cytosol] + HCO3- [cytosol] + LTD4 [extracellular] <=> glutathionyl-leukotriene C4 [extracellular] + HCO3- [extracellular] + LTD4 [cytosol] | several | - | SLCO1B1 | 14579113, 11076396
transport of glutathionyl-leukotriene C4 (cytosol to extracellular) and thromboxane B2 (extracellular to cytosol) | glutathionyl-leukotriene C4 [cytosol] + HCO3- [cytosol] + thromboxane B2 [extracellular] <=> glutathionyl-leukotriene C4 [extracellular] + HCO3- [extracellular] + thromboxane B2 [cytosol] | several | - | SLCO1B1 | 14579113, 11076396
transport of glutathionyl-leukotriene C4 (cytosol to extracellular) and leukotriene A4 (extracellular to cytosol) | glutathionyl-leukotriene C4 [cytosol] + HCO3- [cytosol] + leukotriene A4 [extracellular] <=> glutathionyl-leukotriene C4 [extracellular] + HCO3- [extracellular] + leukotriene A4 [cytosol] | several | - | SLCO1B1 | 14579113, 11076396
transport of glutathionyl-leukotriene C4 (cytosol to extracellular) and leukotriene B4 (extracellular to cytosol) | glutathionyl-leukotriene C4 [cytosol] + HCO3- [cytosol] + leukotriene B4 [extracellular] <=> glutathionyl-leukotriene C4 [extracellular] + HCO3- [extracellular] + leukotriene B4 [cytosol] | several | - | SLCO1B1 | 14579113, 11076396
transport of glutathionyl-leukotriene C4 (cytosol to extracellular) and leukotriene E4 (extracellular to cytosol) | glutathionyl-leukotriene C4 [cytosol] + HCO3- [cytosol] + leukotriene E4 [extracellular] <=> glutathionyl-leukotriene C4 [extracellular] + HCO3- [extracellular] + leukotriene E4 [cytosol] | several | - | SLCO1B1 | 14579113, 11076396
transport of glutathionyl-leukotriene C4 (cytosol to extracellular) and leukotriene F4 (extracellular to cytosol) | glutathionyl-leukotriene C4 [cytosol] + HCO3- [cytosol] + leukotriene F4 [extracellular] <=> glutathionyl-leukotriene C4 [extracellular] + HCO3- [extracellular] + leukotriene F4 [cytosol] | several | - | SLCO1B1 | 14579113, 11076396
transport of glutathionyl-leukotriene C4 (cytosol to extracellular) and prostaglandin A1 (extracellular to cytosol) | glutathionyl-leukotriene C4 [cytosol] + HCO3- [cytosol] + prostaglandin A1 [extracellular] <=> glutathionyl-leukotriene C4 [extracellular] + HCO3- [extracellular] + prostaglandin A1 [cytosol] | several | - | SLCO1B1 | 14579113, 11076396
transport of glutathionyl-leukotriene C4 (cytosol to extracellular) and prostaglandin A2 (extracellular to cytosol) | glutathionyl-leukotriene C4 [cytosol] + HCO3- [cytosol] + prostaglandin A2 [extracellular] <=> glutathionyl-leukotriene C4 [extracellular] + HCO3- [extracellular] + prostaglandin A2 [cytosol] | several | - | SLCO1B1 | 14579113, 11076396
transport of glutathionyl-leukotriene C4 (cytosol to extracellular) and prostaglandin B1 (extracellular to cytosol) | glutathionyl-leukotriene C4 [cytosol] + HCO3- [cytosol] + prostaglandin B1 [extracellular] <=> glutathionyl-leukotriene C4 [extracellular] + HCO3- [extracellular] + prostaglandin B1 [cytosol] | several | - | SLCO1B1 | 14579113, 11076396
transport of glutathionyl-leukotriene C4 (cytosol to extracellular) and prostaglandin B2 (extracellular to cytosol) | glutathionyl-leukotriene C4 [cytosol] + HCO3- [cytosol] + prostaglandin B2 [extracellular] <=> glutathionyl-leukotriene C4 [extracellular] + HCO3- [extracellular] + prostaglandin B2 [cytosol] | several | - | SLCO1B1 | 14579113, 11076396
transport of glutathionyl-leukotriene C4 (cytosol to extracellular) and prostaglandin C1 (extracellular to cytosol) | glutathionyl-leukotriene C4 [cytosol] + HCO3- [cytosol] + prostaglandin C1 [extracellular] <=> glutathionyl-leukotriene C4 [extracellular] + HCO3- [extracellular] + prostaglandin C1 [cytosol] | several | - | SLCO1B1 | 14579113, 11076396
transport of glutathionyl-leukotriene C4 (cytosol to extracellular) and prostaglandin C2 (extracellular to cytosol) | glutathionyl-leukotriene C4 [cytosol] + HCO3- [cytosol] + prostaglandin C2 [extracellular] <=> glutathionyl-leukotriene C4 [extracellular] + HCO3- [extracellular] + prostaglandin C2 [cytosol] | several | - | SLCO1B1 | 14579113, 11076396
transport of glutathionyl-leukotriene C4 (cytosol to extracellular) and prostaglandin D1 (extracellular to cytosol) | glutathionyl-leukotriene C4 [cytosol] + HCO3- [cytosol] + prostaglandin D1 [extracellular] <=> glutathionyl-leukotriene C4 [extracellular] + HCO3- [extracellular] + prostaglandin D1 [cytosol] | several | - | SLCO1B1 | 14579113, 11076396
transport of glutathionyl-leukotriene C4 (cytosol to extracellular) and prostaglandin D2 (extracellular to cytosol) | glutathionyl-leukotriene C4 [cytosol] + HCO3- [cytosol] + prostaglandin D2 [extracellular] <=> glutathionyl-leukotriene C4 [extracellular] + HCO3- [extracellular] + prostaglandin D2 [cytosol] | several | - | SLCO1B1 | 14579113, 11076396
transport of glutathionyl-leukotriene C4 (cytosol to extracellular) and prostaglandin D3 (extracellular to cytosol) | glutathionyl-leukotriene C4 [cytosol] + HCO3- [cytosol] + prostaglandin D3 [extracellular] <=> glutathionyl-leukotriene C4 [extracellular] + HCO3- [extracellular] + prostaglandin D3 [cytosol] | several | - | SLCO1B1 | 14579113, 11076396
transport of glutathionyl-leukotriene C4 (cytosol to extracellular) and prostaglandin E1 (extracellular to cytosol) | glutathionyl-leukotriene C4 [cytosol] + HCO3- [cytosol] + prostaglandin E1 [extracellular] <=> glutathionyl-leukotriene C4 [extracellular] + HCO3- [extracellular] + prostaglandin E1 [cytosol] | several | - | SLCO1B1 | 14579113, 11076396
transport of glutathionyl-leukotriene C4 (cytosol to extracellular) and prostaglandin E3 (extracellular to cytosol) | glutathionyl-leukotriene C4 [cytosol] + HCO3- [cytosol] + prostaglandin E3 [extracellular] <=> glutathionyl-leukotriene C4 [extracellular] + HCO3- [extracellular] + prostaglandin E3 [cytosol] | several | - | SLCO1B1 | 14579113, 11076396
transport of glutathionyl-leukotriene C4 (cytosol to extracellular) and prostaglandin F1alpha (extracellular to cytosol) | glutathionyl-leukotriene C4 [cytosol] + HCO3- [cytosol] + prostaglandin F1alpha [extracellular] <=> glutathionyl-leukotriene C4 [extracellular] + HCO3- [extracellular] + prostaglandin F1alpha [cytosol] | several | - | SLCO1B1 | 14579113, 11076396
transport of glutathionyl-leukotriene C4 (cytosol to extracellular) and prostaglandin F2alpha (extracellular to cytosol) | glutathionyl-leukotriene C4 [cytosol] + HCO3- [cytosol] + prostaglandin F2alpha [extracellular] <=> glutathionyl-leukotriene C4 [extracellular] + HCO3- [extracellular] + prostaglandin F2alpha [cytosol] | several | - | SLCO1B1 | 14579113, 11076396
transport of glutathionyl-leukotriene C4 (cytosol to extracellular) and prostaglandin F2beta (extracellular to cytosol) | glutathionyl-leukotriene C4 [cytosol] + HCO3- [cytosol] + prostaglandin F2beta [extracellular] <=> glutathionyl-leukotriene C4 [extracellular] + HCO3- [extracellular] + prostaglandin F2beta [cytosol] | several | - | SLCO1B1 | 14579113, 11076396
transport of glutathionyl-leukotriene C4 (cytosol to extracellular) and prostaglandin G2 (extracellular to cytosol) | glutathionyl-leukotriene C4 [cytosol] + HCO3- [cytosol] + prostaglandin G2 [extracellular] <=> glutathionyl-leukotriene C4 [extracellular] + HCO3- [extracellular] + prostaglandin G2 [cytosol] | several | - | SLCO1B1 | 14579113, 11076396
transport of glutathionyl-leukotriene C4 (cytosol to extracellular) and prostaglandin H2 (extracellular to cytosol) | glutathionyl-leukotriene C4 [cytosol] + HCO3- [cytosol] + prostaglandin H2 [extracellular] <=> glutathionyl-leukotriene C4 [extracellular] + HCO3- [extracellular] + prostaglandin H2 [cytosol] | several | - | SLCO1B1 | 14579113, 11076396
transport of glutathionyl-leukotriene C4 (cytosol to extracellular) and prostaglandin I2 (extracellular to cytosol) | glutathionyl-leukotriene C4 [cytosol] + HCO3- [cytosol] + prostaglandin I2 [extracellular] <=> glutathionyl-leukotriene C4 [extracellular] + HCO3- [extracellular] + prostaglandin I2 [cytosol] | several | - | SLCO1B1 | 14579113, 11076396
Resistance-Nodulation-Cell Division (Rnd) Tcdb:2.A.60.1.5 | 20-HETE [extracellular] + glutathionyl-leukotriene C4 [cytosol] + HCO3- [cytosol] <=> 20-HETE [cytosol] + glutathionyl-leukotriene C4 [extracellular] + HCO3- [extracellular] | several | - | SLCO1B1 | 11076396, 14579113
Resistance-Nodulation-Cell Division (Rnd) Tcdb:2.A.60.1.5 | 20-HETE [extracellular] + HCO3- [cytosol] + S-glutathionyl-2-4-dinitrobenzene [cytosol] <=> 20-HETE [cytosol] + HCO3- [extracellular] + S-glutathionyl-2-4-dinitrobenzene [extracellular] | several | - | SLCO1B1 | 11076396, 14579113
Resistance-Nodulation-Cell Division (Rnd) Tcdb:2.A.60.1.5 | 20-HETE [extracellular] + HCO3- [cytosol] + S-glutathionyl-ethacrynic acid [cytosol] <=> 20-HETE [cytosol] + HCO3- [extracellular] + S-glutathionyl-ethacrynic acid [extracellular] | several | - | SLCO1B1 | 11076396, 14579113
Resistance-Nodulation-Cell Division (Rnd) Tcdb:2.A.60.1.2 | 20-HETE [extracellular] + GSH [cytosol] + HCO3- [cytosol] <=> 20-HETE [cytosol] + GSH [extracellular] + HCO3- [extracellular] | several | - | SLCO2A1 | 11076394, 11076396, 14579113
Organic Anion Transporter 5 Utilized Transport | 20-HETE [extracellular] <=> 20-HETE [cytosol] | several | - | SLC22A10 | 11023036, 12739169, 12856180, 12883891, 1554704, 18021224, 4553030, 793184, 8725559, 8781017
Transport of W-Hydroxyl Arachidonic Acid, Active Transport | 20-HETE [cytosol] + ATP [cytosol] + H2O [cytosol] => 20-HETE [extracellular] + ADP [cytosol] + H+ [cytosol] + Pi [cytosol] | several | - | - | 24653705, 9831619, 5555776, 23104810
transport of GSH (cytosol to extracellular) and noradrenaline (extracellular to cytosol) | GSH [cytosol] + HCO3- [cytosol] + noradrenaline [extracellular] <=> GSH [extracellular] + HCO3- [extracellular] + noradrenaline [cytosol] | several | - | SLCO1A2 and SLCO1B3 | 14579113
transport of GSH (cytosol to extracellular) and serotonin (extracellular to cytosol) | GSH [cytosol] + HCO3- [cytosol] + serotonin [extracellular] <=> GSH [extracellular] + HCO3- [extracellular] + serotonin [cytosol] | several | - | SLCO1A2 and SLCO1B3 | 14579113
transport of GSH (cytosol to extracellular) and LTD4 (extracellular to cytosol) | GSH [cytosol] + HCO3- [cytosol] + LTD4 [extracellular] <=> GSH [extracellular] + HCO3- [extracellular] + LTD4 [cytosol] | several | - | SLCO2A1 | 11076394, 11076396, 14579113
transport of GSH (cytosol to extracellular) and leukotriene A4 (extracellular to cytosol) | GSH [cytosol] + HCO3- [cytosol] + leukotriene A4 [extracellular] <=> GSH [extracellular] + HCO3- [extracellular] + leukotriene A4 [cytosol] | several | - | SLCO2A1 | 11076394, 11076396, 14579113
transport of GSH (cytosol to extracellular) and leukotriene B4 (extracellular to cytosol) | GSH [cytosol] + HCO3- [cytosol] + leukotriene B4 [extracellular] <=> GSH [extracellular] + HCO3- [extracellular] + leukotriene B4 [cytosol] | several | - | SLCO2A1 | 11076394, 11076396, 14579113
transport of GSH (cytosol to extracellular) and leukotriene F4 (extracellular to cytosol) | GSH [cytosol] + HCO3- [cytosol] + leukotriene F4 [extracellular] <=> GSH [extracellular] + HCO3- [extracellular] + leukotriene F4 [cytosol] | several | - | - | 11076394, 11076396, 14579113
transport of GSH (cytosol to extracellular) and prostaglandin A1 (extracellular to cytosol) | GSH [cytosol] + HCO3- [cytosol] + prostaglandin A1 [extracellular] <=> GSH [extracellular] + HCO3- [extracellular] + prostaglandin A1 [cytosol] | several | - | SLCO2A1 | 11076394, 11076396, 14579113
transport of GSH (cytosol to extracellular) and prostaglandin A2 (extracellular to cytosol) | GSH [cytosol] + HCO3- [cytosol] + prostaglandin A2 [extracellular] <=> GSH [extracellular] + HCO3- [extracellular] + prostaglandin A2 [cytosol] | several | - | SLCO2A1 | 11076394, 11076396, 14579113
transport of GSH (cytosol to extracellular) and prostaglandin B1 (extracellular to cytosol) | GSH [cytosol] + HCO3- [cytosol] + prostaglandin B1 [extracellular] <=> GSH [extracellular] + HCO3- [extracellular] + prostaglandin B1 [cytosol] | several | - | SLCO2A1 | 11076394, 11076396, 14579113
transport of GSH (cytosol to extracellular) and prostaglandin B2 (extracellular to cytosol) | GSH [cytosol] + HCO3- [cytosol] + prostaglandin B2 [extracellular] <=> GSH [extracellular] + HCO3- [extracellular] + prostaglandin B2 [cytosol] | several | - | SLCO2A1 | 11076394, 11076396, 14579113
transport of GSH (cytosol to extracellular) and prostaglandin C1 (extracellular to cytosol) | GSH [cytosol] + HCO3- [cytosol] + prostaglandin C1 [extracellular] <=> GSH [extracellular] + HCO3- [extracellular] + prostaglandin C1 [cytosol] | several | - | SLCO2A1 | 11076394, 11076396, 14579113
transport of GSH (cytosol to extracellular) and prostaglandin C2 (extracellular to cytosol) | GSH [cytosol] + HCO3- [cytosol] + prostaglandin C2 [extracellular] <=> GSH [extracellular] + HCO3- [extracellular] + prostaglandin C2 [cytosol] | several | - | SLCO2A1 | 11076394, 11076396, 14579113
transport of GSH (cytosol to extracellular) and prostaglandin D1 (extracellular to cytosol) | GSH [cytosol] + HCO3- [cytosol] + prostaglandin D1 [extracellular] <=> GSH [extracellular] + HCO3- [extracellular] + prostaglandin D1 [cytosol] | several | - | SLCO2A1 | 11076394, 11076396, 14579113
transport of GSH (cytosol to extracellular) and prostaglandin D2 (extracellular to cytosol) | GSH [cytosol] + HCO3- [cytosol] + prostaglandin D2 [extracellular] <=> GSH [extracellular] + HCO3- [extracellular] + prostaglandin D2 [cytosol] | several | - | SLCO2A1 | 11076394, 11076396, 14579113
transport of GSH (cytosol to extracellular) and prostaglandin D3 (extracellular to cytosol) | GSH [cytosol] + HCO3- [cytosol] + prostaglandin D3 [extracellular] <=> GSH [extracellular] + HCO3- [extracellular] + prostaglandin D3 [cytosol] | several | - | SLCO2A1 | 11076394, 11076396, 14579113
transport of GSH (cytosol to extracellular) and prostaglandin E1 (extracellular to cytosol) | GSH [cytosol] + HCO3- [cytosol] + prostaglandin E1 [extracellular] <=> GSH [extracellular] + HCO3- [extracellular] + prostaglandin E1 [cytosol] | several | - | SLCO2A1 | 11076394, 11076396, 14579113
transport of GSH (cytosol to extracellular) and prostaglandin E3 (extracellular to cytosol) | GSH [cytosol] + HCO3- [cytosol] + prostaglandin E3 [extracellular] <=> GSH [extracellular] + HCO3- [extracellular] + prostaglandin E3 [cytosol] | several | - | SLCO2A1 | 11076394, 11076396, 14579113
transport of GSH (cytosol to extracellular) and prostaglandin F1alpha (extracellular to cytosol) | GSH [cytosol] + HCO3- [cytosol] + prostaglandin F1alpha [extracellular] <=> GSH [extracellular] + HCO3- [extracellular] + prostaglandin F1alpha [cytosol] | several | - | SLCO2A1 | 11076394, 11076396, 14579113
transport of GSH (cytosol to extracellular) and prostaglandin F2alpha (extracellular to cytosol) | GSH [cytosol] + HCO3- [cytosol] + prostaglandin F2alpha [extracellular] <=> GSH [extracellular] + HCO3- [extracellular] + prostaglandin F2alpha [cytosol] | several | - | SLCO2A1 | 11076394, 11076396, 14579113
transport of GSH (cytosol to extracellular) and prostaglandin F2beta (extracellular to cytosol) | GSH [cytosol] + HCO3- [cytosol] + prostaglandin F2beta [extracellular] <=> GSH [extracellular] + HCO3- [extracellular] + prostaglandin F2beta [cytosol] | several | - | SLCO2A1 | 11076394, 11076396, 14579113
transport of GSH (cytosol to extracellular) and prostaglandin G2 (extracellular to cytosol) | GSH [cytosol] + HCO3- [cytosol] + prostaglandin G2 [extracellular] <=> GSH [extracellular] + HCO3- [extracellular] + prostaglandin G2 [cytosol] | several | - | SLCO2A1 | 11076394, 11076396, 14579113

Subsystem: Transport reactions